Reaction: FADH2 (MNXM1105762) + 10 H(+) (MNXM1) + 2 Fe(III)-enterobactin (MNXM730708) = FAD (MNXM1364149) + 2 Fe(2+) (MNXM1370983) + 2 enterobactin (MNXM883)
Mass and charge balanced.
Compounds:
- FADH2 (MNXM1105762; chebi:58307), C27H33N9O15P2, charge -2, SMILES CC1=CC2=C(C=C1C)N(C[C@H](O)[C@H](O)[C@H](O)COP(=O)([O-])OP(=O)([O-])OC[C@H]1O[C@@H](N3C=NC4=C3N=CN=C4N)[C@H](O)[C@@H]1O)C1=C(N2)C(=O)NC(=O)N1
- H(+) (MNXM1; mnx:PROTON), H, charge 1, SMILES [H+]
- Fe(III)-enterobactin (MNXM730708; chebi:28199), C30H21FeN3O15, charge -3, SMILES O=C1N[C@H]2COC(=O)[C@@H]3COC(=O)[C@H](COC2=O)NC(=O)C2=C4O[Fe-3]56(OC7=CC=CC1=C7O5)(OC1=CC=CC(=C1O6)C(=O)N3)OC4=CC=C2
- FAD (MNXM1364149; chebi:57692), C27H33N9O15P2, charge 0, SMILES CC1=CC2=C(C=C1C)N(C[C@H](O)[C@H](O)[C@H](O)COP(=O)(O)OP(=O)(O)OC[C@H]1O[C@@H](N3C=NC4=C3N=CN=C4N)[C@H](O)[C@@H]1O)C1=NC(=O)NC(=O)C1=N2
- Fe(2+) (MNXM1370983; chebi:29033), Fe, charge 2, SMILES [Fe+2]
- enterobactin (MNXM883; chebi:77805), C30H26N3O15, charge -1, SMILES O=C(N[C@H]1COC(=O)[C@@H](NC(=O)C2=CC=CC(O)=C2O)COC(=O)[C@@H](NC(=O)C2=C(O)C(O)=CC=C2)COC1=O)C1=CC=CC(O)=C1[O-]

The same reaction in each source database:
- ModelSEED: FADH2 + 2 Fe-enterochlin = FAD + 2 H+ + 2 Enterobactin + 2 Fe+2

Names: Fe-enterobactin reduction (Fe(III)-unloading); FEENTERR1

Source identifiers: ModelSEED rxn08503
MetaNetX MNXR135813
